Adam17 (MGI:MGI:1096335)
GO-CAM causal activity model. Organism: Mus musculus.

Annotated activities:
- Adam17 has metalloendopeptidase activity [PMID 29897333]
- Adam17 has metallopeptidase activity [PMID 26651291]
- Adam17 acts causally upstream of or within negative regulation of neuron projection development [PMID 26651291]
- Adam17 acts causally upstream of or within membrane protein ectodomain proteolysis (input Sema4d) [PMID 26651291]
- Adam17 acts causally upstream of or within membrane protein ectodomain proteolysis (input Ncam1) [PMID 26651291]
- Adam17 acts causally upstream of or within regulation of neuron migration [PMID 26651291]
- Adam17 acts causally upstream of or within membrane protein ectodomain proteolysis (input Neo1) [PMID 26651291]
- Adam17 acts causally upstream of or within regulation of axon regeneration [PMID 26651291]
- Adam17 has protein binding; input Notch1 [PMID 15574878]
Other statements:
- Adam17 (located in cytoplasm (part of islets of Langerhans)) [PMID 15739225]
- Adam17 (located in membrane (part of neuron)) [PMID 26651291]